EC 6.2.1.12: 4-coumarate-CoA ligase (BRENDA) (part 5 of 7)
Reaction: ATP + 4-coumarate + CoA = AMP + diphosphate + 4-coumaroyl-CoA

Specific activity:
- 38.3 U/mg protein, 1 unit is defined as the amount of enzyme causing an increase in absorbtion, day 2 of storage at 1°C; Fragaria x ananassa [Cao 2010]
- changes in phenolic acids contents in fruits during development, overview; Vitis vinifera [Chen 2006]
- 0.008-4 µmol/min/mg (mutant enzyme M247Y/A251S, with dihydro-4-coumarate as substrate, at pH 7.5 and 30°C); Plagiochasma appendiculatum [Gao 2015]
- 0.0093 µmol/min/mg (mutant enzyme A251S, with dihydro-4-coumarate as substrate, at pH 7.5 and 30°C); Plagiochasma appendiculatum [Gao 2015]
- 0.013 µmol/min/mg (purified leaf enzyme, room temperature); Populus trichocarpa x Populus deltoides [Allina 1998]
- 0.0135 µmol/min/mg (mutant enzyme A251S, with caffeate as substrate, at pH 7.5 and 30°C); Plagiochasma appendiculatum [Gao 2015]
- 0.0152 µmol/min/mg (mutant enzyme M247Y/A251S, with cinnamate as substrate, at pH 7.5 and 30°C); Plagiochasma appendiculatum [Gao 2015]
- 0.0161 µmol/min/mg (mutant enzyme M247Y/A251S, with caffeate as substrate, at pH 7.5 and 30°C); Plagiochasma appendiculatum [Gao 2015]
- 0.0204 µmol/min/mg (wild type enzyme, with dihydro-4-coumarate as substrate, at pH 7.5 and 30°C); Plagiochasma appendiculatum [Gao 2015]
- 0.0231 µmol/min/mg (mutant enzyme A251S, with cinnamate as substrate, at pH 7.5 and 30°C); Plagiochasma appendiculatum [Gao 2015]
- 0.0344 µmol/min/mg (mutant enzyme M247Y, with dihydro-4-coumarate as substrate, at pH 7.5 and 30°C); Plagiochasma appendiculatum [Gao 2015]
- 0.0378 µmol/min/mg (wild type enzyme, with cinnamate as substrate, at pH 7.5 and 30°C); Plagiochasma appendiculatum [Gao 2015]
- 0.0409 µmol/min/mg (wild type enzyme, with caffeate as substrate, at pH 7.5 and 30°C); Plagiochasma appendiculatum [Gao 2015]
- 0.0577 µmol/min/mg (mutant enzyme M247Y/A251S, with 4-coumarate as substrate, at pH 7.5 and 30°C); Plagiochasma appendiculatum [Gao 2015]
- 0.0706 µmol/min/mg (mutant enzyme A251S, with 4-coumarate as substrate, at pH 7.5 and 30°C); Plagiochasma appendiculatum [Gao 2015]
- 0.1079 µmol/min/mg (mutant enzyme M247Y, with cinnamate as substrate, at pH 7.5 and 30°C); Plagiochasma appendiculatum [Gao 2015]
- 0.1136 µmol/min/mg (wild type enzyme, with 4-coumarate as substrate, at pH 7.5 and 30°C); Plagiochasma appendiculatum [Gao 2015]
- 0.13 µmol/min/mg (purified cell culture enzyme, room temperature); Populus trichocarpa x Populus deltoides [Allina 1998]
- 0.1309 µmol/min/mg (mutant enzyme M247Y, with caffeate as substrate, at pH 7.5 and 30°C); Plagiochasma appendiculatum [Gao 2015]
- 0.33 µmol/min/mg (purified xylem enzyme, room temperature); Populus trichocarpa x Populus deltoides [Allina 1998]
- 0.34 µmol/min/mg (K211S mutant enzyme with caffeate as substrate); Arabidopsis thaliana [Stuible 2000]
- 0.37 µmol/min/mg (R449Q mutant enzyme with caffeate as substrate); Arabidopsis thaliana [Stuible 2000]
- 0.4561 µmol/min/mg (mutant enzyme M247Y, with 4-coumarate as substrate, at pH 7.5 and 30°C); Plagiochasma appendiculatum [Gao 2015]
- 0.46 µmol/min/mg (K457S mutant enzyme with caffeate as substrate); Arabidopsis thaliana [Stuible 2000]
- 12.5 µmol/min/mg (wild type with caffeate as substrate); Arabidopsis thaliana [Stuible 2000]
- 2.64 µmol/min/mg (E401Q mutant enzyme with caffeate as substrate); Arabidopsis thaliana [Stuible 2000]
- 3.624 µmol/min/mg (purified recombinnat enzyme, substrate 4-coumaric acid); Nicotiana tabacum [Yun 2006]
- 5.64 µmol/min/mg (C403A mutant enzyme with caffeate as substrate); Arabidopsis thaliana [Stuible 2000]

Function:
- putative substrate binding residues are I196, Y197, G317, G343, P349, V350, and L351; Lonicera japonica [Yuan 2014]
- rice 4CL isoforms display different substrate specificities and catalytic turnover rates; Oryza sativa [Gui 2011]
- the enzyme has two conserved putative AMP-binding motifs, the SSGTTGLPKGV and GEICIRG domains; Hibiscus cannabinus [Chowdhury 2013]
- the existence of a valine residue at the substrate-binding pocket may mainly affect rice enzyme activity toward sinapic acid. The amino acid sequence similarities within the Os4CL gene family share a percentage of identity between 56% and 84%, positions of the four introns in these genes are conserved, but the introns differ in length and sequence, sequence comparisons of rice isozymes, overview; Oryza sativa [Sun 2013]
- the existence of a valine residue at the substrate-binding pocket may mainly affect the rice enzyme activity toward sinapic acid. The amino acid sequence similarities within the Os4CL gene family share a percentage of identity between 56% and 84%, positions of the four introns in these genes are conserved, but the introns differ in length and sequence, sequence comparisons of rice isozymes, overview; Oryza sativa [Sun 2013]
- evolution (in rice, Os4CL2 belongs to the same clade as type II 4CLs in dicots, while the rest of the 4CLs (Os4CL1/3/4/5) belongs to a separate cluster, named type III, which is distinct from the lignin-associated type I 4CLs found in dicots); Oryza sativa [Gui 2011]
- evolution (isozyme Pl4CL1 belongs to the class II 4-coumarate-CoA ligases); Pueraria montana var. lobata [Li 2014]
- evolution (isozyme Pl4CL2 belongs to the class I 4-coumarate-CoA ligases); Pueraria montana var. lobata [Li 2014]
- evolution (phylogenetically, isozymes Sa4CL1 and Sa4CL2 belong to the class I cluster and Sa4CL3 groups in the class II cluster); Sorbus aucuparia [Gaid 2011]
- evolution (the enzyme belongs to the class II 4-coumarate-CoA ligases); Ocimum tenuiflorum, Ocimum basilicum, Agastache rugosa [Rastogi 2013]
- evolution (the enzyme belongs to the proteins containing the GEICIRG motif, phylogeny based on AMP-dependent synthetase/ligase domain sequences, overview); Lonicera japonica [Yuan 2014]
- evolution (the enzyme is a type I 4CL, phylogenetic analysis); Solanum lycopersicum [Alberstein 2012]
- malfunction (a significant reduction in the expression levels is observed for OB4CL_ctg4-related transcripts in suppressed trichome compared with transcripts similar to the other four isoforms, OB4CL_ctg1, 2, 3 and 5); Ocimum basilicum [Rastogi 2013]
- malfunction (growth reduction is observed when the enzyme gene expression is inhibited by more than 70%); Populus tremula [Kovalitskaya 2016]
- malfunction (loss of isoform 4CL1 leads to reduction in lignin content but no growth defect); Arabidopsis thaliana [Li 2015a]
- malfunction (suppression of Os4CL3 expression results in significant lignin reduction, shorter plant growth, and other morphological changes. 4CL-suppressed transgenics also display decreased panicle fertility, which may be attributed to abnormal anther development as a result of disrupted lignin synthesis, isozyme Os4Cl3 suppressed phenotype, overview); Oryza sativa [Gui 2011]
- malfunction (transient RNAi suppression of OS4CL in leaves causes a reduction in leaf eugenol content and trichome transcript level, with a considerable increase in endogenous 4-coumaric, ferulic, trans-cinnamic and caffeic acids, but no significant effect of OS4CL suppression on the total lignin content); Ocimum tenuiflorum [Rastogi 2013]
- metabolism (4-coumarate:CoA ligases are a group of essential enzymes involved in the phenylpropanoid-derived compound pathway, which converts hydroxylated cinnamic acids into their corresponding thioesters. The PDC pathway as well as its branch pathways generates various classes of secondary compounds, including lignin, flavones, flavonols, anthocyanins, isoflavonoids, and furanocoumarins); Lonicera japonica [Yuan 2014]
- metabolism (isoform 4CL3 plays an important role in flavonoid biosynthesis); Arabidopsis thaliana [Li 2015a]
- metabolism (key enzyme in the phenylpropanoid metabolic pathways for monolignol and flavonoid biosynthesis); Oryza sativa [Gui 2011]
- metabolism (the enzyme is involved in the biosynthetic pathway of eugenol/chavicol synthesis in Ocimum sanctum, overview); Ocimum tenuiflorum [Rastogi 2013]
- metabolism (the enzyme is involved in the flavonoid biosynthesis from cinnamic acid, it is the last enzyme of the general phenylpropanoid pathway, overview); Sorbus aucuparia [Gaid 2011]
- metabolism (the enzyme is involved in the reduction of the carbon-carbon double bond of phenylacrylates such as caffeate. The overall reaction is coupled to ATP synthesis by a chemiosmotic mechanism with Na+ as the coupling ion); Acetobacterium woodii [Hess 2011]
- physiological function (Os4CL3 may play a role in the synthesis of lignin as well as other phenolic compounds); Oryza sativa [Gui 2011]
- physiological function (Sorbus aucuparia cell cultures accumulate biphenyl and dibenzofuran phytoalexins from the starter substrate benzoyl-CoA in response to elicitor treatment involving cinnamate:CoA ligase and benzoate:CoA ligase, but not 4-coumarate:CoA ligase); Sorbus aucuparia [Gaid 2011]
- physiological function (isoform 4CL1 is required for wild type levels of lignin biosynthesis); Arabidopsis thaliana [Li 2015a]
- physiological function (isozyme Pl4CL1 might play a role in isoflavone biosynthesis); Pueraria montana var. lobata [Li 2014]
- physiological function (isozyme Pl4CL2 might function as a housekeeping enzyme concerning lignification); Pueraria montana var. lobata [Li 2014]
- physiological function (metabolite channeling of intermediates towards eugenol by a specific 4-coumarate:CoA ligase and involvement of the enzyme in creation of virtual compartments through substrate utilization and committing metabolites for eugenol biosynthesis at an early stage of the pathway, overview); Ocimum tenuiflorum [Rastogi 2013]
- physiological function (the enzyme is a key regulatory enzyme of the phenylpropanoid pathway that regulates the activation of cinnamic acid, leading to the synthesis of flavonoids and lignin); Hibiscus cannabinus [Chowdhury 2013]
- physiological function (the enzyme plays a role in biosynthesis of lignins, flavonoids, phenylpropanoids and other compounds for mechanical support, and protection from biotic and abiotic stresses); Robinia pseudoacacia, Arabidopsis thaliana, Populus euphratica, Populus tremuloides, Oryza sativa Japonica Group, Physcomitrium patens [Lavhale 2018]
- physiological function (the isozyme catalyzes the conversion of hydroxycinnamates into corresponding CoA esters for biosynthesis of flavonoids); Oryza sativa [Sun 2013]
- physiological function (the isozyme catalyzes the conversion of hydroxycinnamates into corresponding CoA esters for biosynthesis of flavonoids. Isozyme Os4Cl shows potential involvement in flavonoid formation); Oryza sativa [Sun 2013]
- physiological function (the isozyme catalyzes the conversion of hydroxycinnamates into corresponding CoA esters for biosynthesis of lignin); Oryza sativa [Sun 2013]
- physiological function (the isozyme catalyzes the conversion of hydroxycinnamates into corresponding CoA esters for biosynthesis of lignin, 4-coumaric acid and ferulic acid are the two main substrates of the enzyme for monolignol biosynthesis in rice); Oryza sativa [Sun 2013]

Expression:
- expression of Pl4CL2 is not significantly influenced in methyl jasmonate-treated samples; Pueraria montana var. lobata [Li 2014]
- the expression of isoform 4CL3 is not changed by Peronospora parasitica infection and wounding; Arabidopsis thaliana [Lavhale 2018]
- the expression of isoforms 4CL9 and 4CL10 is not changed by NaCl stress; Populus euphratica [Lavhale 2018]
- down-regulated (exposure of tea shoots to 50-100 microM catechins leads to down-regulation of the expression of 4CL); Camellia sinensis [Rani 2009]
- down-regulated (isozyme Os4CL1 is downregulated by UV radiation when dark-adapted rice plants are illuminated with UV-containing white light); Oryza sativa [Sun 2013]
- down-regulated (isozyme Os4CL3 is downregulated by UV radiation when dark-adapted rice plants are illuminated with UV-containing white light); Oryza sativa [Sun 2013]
- down-regulated (isozyme Os4CL4 is downregulated by UV radiation when dark-adapted rice plants are illuminated with UV-containing white light); Oryza sativa [Sun 2013]
- down-regulated (isozyme Os4CL5 is downregulated by UV radiation when dark-adapted rice plants are illuminated with UV-containing white light); Oryza sativa [Sun 2013]
- down-regulated (the enzyme expression is reduced by abscisic acid treatment. The Hc4CL gene is downregulated at early time points and then upregulated 24 h after H2O2 treatment, after which the transcript level returns to a negative level relative to the control. The enzyme also shows biphasic expression in response to wounding. Specifically, the transcript is highly expressed at 6 h and then decreases sharply at 12 h with a second induction at 24 h); Hibiscus cannabinus [Chowdhury 2013]
- down-regulated (the expression of isoform 4CL1 is downregulated by wounding); Oryza sativa Japonica Group [Lavhale 2018]
- down-regulated (the expression of isoform 4CL2 is downregulated by wounding); Oryza sativa Japonica Group [Lavhale 2018]
- down-regulated (the expression of isoform 4CL3 is downregulated by UV radiation); Oryza sativa Japonica Group [Lavhale 2018]
- down-regulated (the expression of isoform 4CL5 is downregulated by NaCl stress); Populus euphratica [Lavhale 2018]
- down-regulated (the expression of isoform 4CL5 is downregulated by UV radiation); Oryza sativa Japonica Group [Lavhale 2018]
- down-regulated (the expression of isoforms 4CL4 is downregulated by UV radiation); Oryza sativa Japonica Group [Lavhale 2018]
- down-regulated (upon PEG, NaCl, CuSO4, heat and cold treatments, the expression level of isoform 4CL1 significantly decreases); Peucedanum praeruptorum [Liu 2017]
- up-regulated (CarE and CarD (and thus the caffeate reduction operon) are induced in cells grown in the presence of cinnamate, sinapate, caffeate, ferulate, or 4-coumarate); Acetobacterium woodii [Hess 2011]
- up-regulated (Hc4CL is upregulated by NaCl treatment, reaching its maximum level at 24 h after treatment. The enzyme is induced by cold and drought treatment. The Hc4CL gene is downregulated at early time points and then upregulated 24 h after H2O2 treatment, after which the transcript level returns to a negative level relative to the control. The enzyme also shows biphasic expression in response to wounding. Specifically, the transcript is highly expressed at 6 h and then decreases sharply at 12 h with a second induction at 24 h); Hibiscus cannabinus [Chowdhury 2013]
- up-regulated (Os4CL2 is strongly activated by UV irradiation, the isozyme is induced by up to 16fold at 12 h after the onset of irradiation, and expression remains high at 24 h after treatment); Oryza sativa [Sun 2013]
- up-regulated (enzyme gene transcription is induced when Plagiochasma appendiculatum thallus is treated with either salicylic acid or methyl jasmonate); Plagiochasma appendiculatum [Gao 2015]
- up-regulated (expression of Pl4CL1 is increased more than 3fold in the 24 h methyl jasmonate-treated samples); Pueraria montana var. lobata [Li 2014]
- up-regulated (strong positive correlation coefficient between catechins content and the expression of Cs4Cl throughout a variety of environmental conditions such as drought stress, abscisic acid and gibberellic acid treatments, and wounding. Tea clones with high levels of catechins have higher expression of 4CL whereas tea clones with lower catechins exhibit lower expression of this gene); Camellia sinensis [Rani 2009]
- up-regulated (the enzyme expression in the leave and stem is increased significantly with the growth of seedlings of Angelica sinensis); Angelica sinensis [Wen 2015]
- up-regulated (the enzyme expression is induced by treatment with absisic acid, methyl jasmonate and gallic acid); Physcomitrium patens [Lavhale 2018]
- up-regulated (the expression level of isoform 4CL10 is clearly enhanced under PEG treatment); Peucedanum praeruptorum [Liu 2017]
- up-regulated (the expression of isoform 4CL1 is induced by UV radiation); Oryza sativa Japonica Group [Lavhale 2018]
- up-regulated (the expression of isoform 4CL1 is induced by wounding and methyl jasmonate as well as Peronospora parasitica infection and wounding); Arabidopsis thaliana [Lavhale 2018]
- up-regulated (the expression of isoform 4CL2 is induced by wounding and methyl jasmonate as well as Peronospora parasitica infection and wounding); Arabidopsis thaliana [Lavhale 2018]
- up-regulated (the expression of isoform 4CL3 is induced by wounding); Oryza sativa Japonica Group [Lavhale 2018]
- up-regulated (the expression of isoform 4CL4 is induced by wounding); Oryza sativa Japonica Group [Lavhale 2018]
- up-regulated (the expression of isoform 4CL5 is induced by wounding); Oryza sativa Japonica Group [Lavhale 2018]
- up-regulated (transcript abundance of isoform 4CL7 is up-regulated under heat treatment); Peucedanum praeruptorum [Liu 2017]

Localisation:
- subcellular enzyme localization in berries; Vitis vinifera [Chen 2006]
- cell wall; Vitis vinifera [Chen 2006]
- chloroplast (isozyme Sa4CL3 contains a 49-amino acid N-terminal extension, which includes a chloroplast sorting signal); Sorbus aucuparia [Gaid 2011]
- cytosol; Peucedanum praeruptorum [Liu 2017]
- extracellular; Arabidopsis thaliana [Kang 2009]
- soluble; Oryza sativa [Lee 2007]

Source tissue:
- Os4CL3 is expressed in thickening vascular cells and non-thickening parenchyma cells throughout rice growth, immunohistochemic in situ analysis, quantitative reverse transcription-PCR expression analysis of isozymes during growth and development, overview; Oryza sativa [Gui 2011]
- Pl4CL1 has an N-terminal extension of twenty-one amino acid residues; Pueraria montana var. lobata [Li 2014]
- developmental and wound-induced regulation; Arabidopsis thaliana [Soltani 2006b]
- differential expression in all tissues during the developmental stages, transcript expression patterns, quantitative real-time PCR analysis, overview; Hibiscus cannabinus [Chowdhury 2013]
- isoform 4CL1 is not expressed in bud and phloem; Populus tomentosa [Rao 2015]
- isoform 4CL2 is not expressed in xylem and root; Populus tomentosa [Rao 2015]
- isoform 4CL3 is absent in xylem; Pinus taeda [Chen 2014]
- isoform 4CL4 is not expressed in phloem; Populus tomentosa [Rao 2015]
- isoform 4CL5 is not expressed in phloem; Populus tomentosa [Rao 2015]
- no N-terminal extension of Pl4CL2; Pueraria montana var. lobata [Li 2014]
- quantitative reverse transcription-PCR expression analysis at different developmental stages, 2, 4 and 6 weeks after seed germination, overview; Ocimum tenuiflorum [Rastogi 2013]
- quantitative reverse transcription-PCR expression analysis of isozymes during growth and development, overview; Oryza sativa [Gui 2011]
- anther; Gossypium hirsutum [Zhang 2008]
- anther (isozyme Os4CL2 is specifically expressed in the anther); Oryza sativa [Sun 2013]
- bark; Pinus radiata [Wagner 2009]
- bud; Populus tomentosa [Rao 2015]
- cambium; Pinus radiata [Wagner 2009]
- cambium (sap); Picea abies [Lhderitz 1982]
- cell culture; Lithospermum erythrorhizon, Cephalocereus senilis, Glycine max, Petroselinum crispum, Sorbus aucuparia [Yazaki 1995, Liu 1995, Lindl 1973, Knobloch 1975, Knobloch 1977, Gaid 2011]
- cotyledon; Arabidopsis thaliana [Li 2015a]
- cotyledon (apparent ectopic GUS expression in the cotyledons and mature leaves outside of the vascular tissues in some cases, but this was restricted to the veins in the wounded area in a pattern reminiscent of 4CL3 expression, overview); Arabidopsis thaliana [Soltani 2006b]
- endosperm; Cocos nucifera [Chakraborty 2008]
- flower; Ruta graveolens, Lonicera japonica, Oryza sativa [Endler 2008, Yuan 2014, Gui 2011]
- flower (in the lemma, palea, stamens, and pistil); Oryza sativa [Gui 2011]
- flower (isozyme 4CL1 is mostly expressed in the flower); Ruta graveolens [Endler 2008]
- flower (mature, low expression level); Hibiscus cannabinus [Chowdhury 2013]
- fruit (expression of 4CL in cultivar BS fruit increases during the first 6 days, again slightly preceding a rise in enzyme activity, while expression in ripening cultivar LYQ fruit remains at a relatively low level); Rhaphiolepis bibas [Shan 2008]
- fruit (the enzyme is located predominantly in the secondarily thickened walls and the parenchyma cells of mesocarp vascular tissue, developmental changes in enzyme activity, overview); Vitis vinifera [Chen 2006]
- gametophore; Physcomitrium patens [Silber 2008]
- hairy root; Scutellaria baicalensis [Kim 2014]
- interfascicular region; Arabidopsis thaliana [Li 2015a]
- leaf; Nicotiana tabacum, Arabidopsis thaliana, Ruta graveolens, Ocimum tenuiflorum, Ocimum basilicum, Oryza sativa, Angelica sinensis, Peucedanum praeruptorum, Pinus taeda, Populus tomentosa [Beekwilder 2006, Kienow 2008, Endler 2008, Rastogi 2013, Gui 2011, Wen 2015, Liu 2017, Chen 2014, Rao 2015, Li 2015a]
- leaf (apparent ectopic GUS expression in the cotyledons and mature leaves outside of the vascular tissues in some cases, but this was restricted to the veins in the wounded area in a pattern reminiscent of 4CL3 expression, overview); Arabidopsis thaliana [Soltani 2006b]
- leaf (highest expression of isoform 4CL2); Populus tomentosa [Rao 2015]
- leaf (highest expression of isoform 4CL4); Populus tomentosa [Rao 2015]
- leaf (in developing vascular bundle cells as well as in parenchyma cells); Oryza sativa [Gui 2011]
- leaf (infected with a non pathogenic isolate of Botrytis cinerea); Triticum aestivum [Maule 1983]
- leaf (isoform 4CL2 is expressed in epidermal layers of leaf); Populus tremuloides [Lavhale 2018]
- leaf (low expression level); Hibiscus cannabinus [Chowdhury 2013]
- parenchyma (3 isoenzymes are present at very low level of activity, isoenzyme II is the major isoenzyme); Populus x canadensis [Grand 1983]
- petal; Arabidopsis thaliana [Li 2015a]
- phloem; Erythrina crista-galli, Pinus radiata, Populus tomentosa, Arabidopsis thaliana [Kutsuki 1982, Wagner 2009, Rao 2015, Li 2015a]
- pith; Arabidopsis thaliana [Li 2015a]
- primary leaf (enzyme activity dominates in mesophyll protoplasts and in vascular elements, the enzyme from different tissues varies significantly in substrate specificity); Avena sativa [Knogge 1981]
- protonema; Physcomitrium patens [Silber 2008]
- root; Arabidopsis thaliana, Pueraria montana var. lobata, Ocimum tenuiflorum, Ocimum basilicum, Oryza sativa, Angelica sinensis, Peucedanum praeruptorum, Populus tomentosa [Soltani 2006b, Li 2014, Rastogi 2013, Gui 2011, Wen 2015, Liu 2017, Rao 2015, Li 2015a]
- root (exodermis and epidermis cells); Oryza sativa [Gui 2011]
- root (high expression level); Hibiscus cannabinus [Chowdhury 2013]
- root (highest expression in root tip); Pinus taeda [Chen 2014]
- root (highest expression of isoform 4CL1); Populus tomentosa [Rao 2015]
- root (highest expression of isoform 4CL5); Populus tomentosa [Rao 2015]
- root (isoform 4CL1 is the most highly expressed gene in roots); Peucedanum praeruptorum [Liu 2017]
- root (negligible expression in the root); Ruta graveolens [Endler 2008]
- root (xylem); Arabidopsis thaliana [Soltani 2006a]
- sclerenchyma (only isoenzyme I is detectable); Populus x canadensis [Grand 1983]
- seedling; Oryza sativa, Arabidopsis thaliana, Angelica sinensis, Peucedanum praeruptorum [Lee 2007, Soltani 2006b, Wen 2015, Liu 2017, Li 2015a]
- seedling (etiolated); Pisum sativum [Wallis 1977]
- sepal; Arabidopsis thaliana [Li 2015a]
- shoot; Robinia pseudoacacia, Ruta graveolens [Hamada 2004, Endler 2008]
- shoot (isozyme 4CL2 is expressed mostly in the shoot); Ruta graveolens [Endler 2008]
- shoot (xylem); Arabidopsis thaliana [Soltani 2006a]
- stem; Populus x canadensis, Salix babylonica, Forsythia sp., Ocimum tenuiflorum, Ocimum basilicum, Oryza sativa, Angelica sinensis, Peucedanum praeruptorum [Grand 1983, Feutry 1984b, Gross 1973, Rastogi 2013, Gui 2011, Wen 2015, Liu 2017]
- stem (activity is controlled by light); Salix babylonica [Feutry 1984a]
- stem (high expression level); Hibiscus cannabinus [Chowdhury 2013]
- stem (in epidermis cells and sheath parenchyma cells, in which no lignin is being synthesized); Oryza sativa [Gui 2011]
- stem (isoform 4CL2 is expressed in epidermal layers of stem); Populus tremuloides [Lavhale 2018]
- stem (young, lignifying); Forsythia suspensa [Gross 1974]
- stem cortex; Arabidopsis thaliana [Li 2015a]
- stigma; Arabidopsis thaliana [Li 2015a]
- trichome (glandular trichome-rich tissue); Ocimum tenuiflorum, Ocimum basilicum [Rastogi 2013]
- tuber; Solanum tuberosum [Rohdes 1975]
- xylem; Populus sp., Populus x canadensis, Erythrina crista-galli, Arabidopsis thaliana, Pinus radiata, Populus tomentosa, Robinia pseudoacacia [Meng 1997, Kutsuki 1982, Soltani 2006a, Wagner 2009, Rao 2015, Li 2015a, Lavhale 2018]
- xylem (3 isoenzymes present); Populus x canadensis [Grand 1983]
- xylem (4CL2 is the major isoform in developing xylem extract, 4CL3 is a very minor one); Robinia pseudoacacia [Hamada 2004]
- xylem (differentiating); Pinus taeda [Voo 1995]
- xylem (highest expression of isoform 4CL3); Populus tomentosa [Rao 2015]
- xylem (isoform 4CL1 is specifically expressed in lignin-containing tissue such as xylem); Populus tremuloides [Lavhale 2018]

References:
[Meng 1997] Meng, H.; Campbell, W.H. Facile enzymic synthesis of caffeoyl CoA (1997), Phytochemistry, 44, 605-608.
[Yazaki 1995] Yazaki, K.; Tabata, M. Isolation and characterization of two cDNAs encoding 4-coumarate:CoA ligase in Lithospermum cell culture (1995), Plant Cell Physiol., 36, 1319-1329.
[Liu 1995] Liu, Q.; Bonness, M.S.; Liu, M.; Seradge, E.; Dixon, R.A.; Mabry, T.J. Enzymes of B-ring-deoxy flavonoid biosynthesis in elicited cell cultures of "old man" cactus (Cephalocereus senilis) (1995), Arch. Biochem. Biophys., 321, 397-404.
[Voo 1995] Voo, K.S.; Whetten, R.W.; O'Malley, D.M.; Sederoff, R.R. 4-Coumarate:coenzyme A ligase from loblolly pine xylem. Isolation characterization, and complementary DNA cloning (1995), Plant Physiol., 108, 85-97.
[Lindl 1973] Lindl, T.; Kreuzaler, F.; Hahlbrock, K. Synthesis of p-coumaryl coenzyme A with a partially purified p-coumarate:CoA ligase from cell suspension cultures of soybean (Glycine max) (1973), Biochim. Biophys. Acta, 302, 457-464.
[Gross 1974] Gross, G.G.; Zenk, M.H. Isolation and properties of hydroxycinnamate:CoA ligase from lignifying tissues of Forsythia (1974), Eur. J. Biochem., 42, 453-459.
[Knobloch 1975] Knobloch, K.H.; Hahlbrock, K. Isoenzymes of p-coumarate:CoA ligase from cell suspension cultures of Glycine max (1975), Eur. J. Biochem., 52, 311-320.
[Rohdes 1975] Rohdes, M.J.C.; Wooltorton, L.S.C. The p-coumaryl CoA ligase of potato tubers (1975), Phytochemistry, 14, 2161-2164.
[Knobloch 1977] Knobloch, K.H.; Hahlbrock, K. 4-Coumarate:CoA ligase from cell suspension cultures of Petroselinum hortense Hoffm. (1977), Arch. Biochem. Biophys., 184, 237-248.
[Wallis 1977] Wallis, P.J.; Rhodes, M.J.C. Multiple forms of hydroxycinnamate:CoA ligase in etiolated pea seedlings (1977), Phytochemistry, 16, 1891-1894.
[Knogge 1981] Knogge, W.; Beulen, C.; Weissenböck, G. Distribution of phenylalanine ammonia-lyase and 4-coumarate:CoA ligase in oat primary leaf tissues (1981), Z. Naturforsch. C, 36, 389-395.
[Lhderitz 1982] Lhderitz, T.; Schatz, G.; Grisebach, H. Enzymic synthesis of lignin precursors. Purification and properties of 4-coumarate:CoA ligase from cambial sap of spruce (Picia abies L.) (1982), Eur. J. Biochem., 123, 583-586.
[Grand 1983] Grand, C.; Boudet, A.; Boudet, A.M. Isoenzymes of hydroxycinnamate:CoA ligase from poplar stems. Properties and tissue distribution (1983), Planta, 158, 225-229.
[Kutsuki 1982] Kutsuki, H.; Shimada, M.; Higuchi, T. Distribution and roles of p-hydroxycinnamate:CoA ligase in lignin biosynthesis (1982), Phytochemistry, 21, 267-271.
[Maule 1983] Maule, A.J.; Ride, J.P. Cinnamate 4-hydroxylase and hydroxacinnamate:CoA ligase in wheat leaves infected with Botrytis cinerea (1983), Phytochemistry, 22, 1113-1116.
[Feutry 1984a] Feutry, A.; Letouze, R. Light-dark modulation of hydroxycinnamate:CoA ligase activity from stems of Salix babylonica cultivated in vitro (1984), Planta, 162, 311-315.
[Feutry 1984b] Feutry, A.; Letouze, R. Properties of hydroxycinnamate:CoA ligase from stems of Salix babylonica cultured in vitro (1984), Phytochemistry, 23, 1557-1559.
[Gross 1973] Gross, G.G.; Stöckigt, J.; Mansell, R.L.; Zenk, M.H. Three novel enzymes involved in the reduction of ferulic acid to coniferyl alcohol in higher plants: ferulate:CoA Ligase, feruloyl-CoA reductase and coniferyl alcohol oxidoreductase (1973), FEBS Lett., 31, 283-286.
[Stuible 2000] Stuible, H.; Buttner, D.; Ehlting, J.; Hahlbrock, K.; Kombrink, E. Mutational analysis of 4-coumarate:CoA ligase identifies functionally important amino acids and verifies its close relationship to other adenylate-forming enzymes (2000), FEBS Lett., 467, 117-122.
[Allina 1998] Allina, S.M.; Pri-Hadash, A.; Theilmann, D.A.; Ellis, B.E.; Douglas, C.J. 4-Coumarate:coenzyme A ligase in hybrid poplar. Properties of native enzymes, cDNA cloning, and analysis of recombinant enzymes (1998), Plant Physiol., 116, 743-754.
[Hamada 2004] Hamada, K.; Nishida, T.; Yamauchi, K.; Fukushima, K.; Kondo, R.; Tsutsumi, Y. 4-Coumarate:coenzyme A ligase in black locust (Robinia pseudoacacia) catalyses the conversion of sinapate to sinapoyl-CoA (2004), J. Plant Res., 117, 303-310.
[Beekwilder 2006] Beekwilder, J.; Wolswinkel, R.; Jonker, H.; Hall, R.; de Vos, C.H.; Bovy, A. Production of resveratrol in recombinant microorganisms (2006), Appl. Environ. Microbiol., 72, 5670-5672.
[Soltani 2006a] Soltani, B.M.; Ehlting, J.; Douglas, C.J. Genetic analysis and epigenetic silencing of At4CL1 and At4CL2 expression in transgenic Arabidopsis (2006), Biotechnol. J., 1, 1124-1136.
[Lee 2007] Lee, Y.; Jeon, Y.; Lee, J.S.; Kim, B.; Lee, C.H.; Ahn, J. Enzymatic synthesis of phenolic CoAs using 4-coumarate:coenzyme A ligase (4CL) from rice (2007), Bull. Korean Chem. Soc., 28, 365-366.
[Chen 2006] Chen, J.Y.; Wen, P.F.; Kong, W.F.; Pan, Q.H.; Wan, S.B.; Huang, W.D. Changes and subcellular localizations of the enzymes involved in phenylpropanoid metabolism during grape berry development (2006), J. Plant Physiol., 163, 115-127.
[Yun 2006] Yun, M.S.; Chen, W.; Deng, F.; Kiyokawa, T.; Mametsuka, K.; Yogo, Y. An in vitro screening assay to discover novel inhibitors of 4-coumarate:CoA ligase (2006), Pest Manag. Sci., 62, 1065-1071.
[Soltani 2006b] Soltani, B.M.; Ehlting, J.; Hamberger, B.; Douglas, C.J. Multiple cis-regulatory elements regulate distinct and complex patterns of developmental and wound-induced expression of Arabidopsis thaliana 4CL gene family members (2006), Planta, 224, 1239-1240.
[Chakraborty 2008] Chakraborty, M.; Karun, A.; Mitra, A. Accumulation of phenylpropanoid derivatives in chitosan-induced cell suspension culture of Cocos nucifera (2008), J. Plant Physiol., 166, 63-71.
[Kienow 2008] Kienow, L.; Schneider, K.; Bartsch, M.; Stuible, H.P.; Weng, H.; Miersch, O.; Wasternack, C.; Kombrink, E. Jasmonates meet fatty acids: functional analysis of a new acyl-coenzyme A synthetase family from Arabidopsis thaliana (2008), J. Exp. Bot., 59, 403-419.
[Silber 2008] Silber, M.V.; Meimberg, H.; Ebel, J. Identification of a 4-coumarate:CoA ligase gene family in the moss, Physcomitrella patens (2008), Phytochemistry, 69, 2449-2456.
[Zhang 2008] Zhang, J.; Turley, R.B.; Stewart, J.M. Comparative analysis of gene expression between CMS-D8 restored plants and normal non-restoring fertile plants in cotton by differential display (2008), Plant Cell Rep., 27, 553-561.
[Endler 2008] Endler, A.; Martens, S.; Wellmann, F.; Matern, U. Unusually divergent 4-coumarate:CoA-ligases from Ruta graveolens L (2008), Plant Mol. Biol., 67, 335-346.
[Wagner 2009] Wagner, A.; Donaldson, L.; Kim, H.; Phillips, L.; Flint, H.; Steward, D.; Torr, K.; Koch, G.; Schmitt, U.; Ralph, J. Lignin manipulations in the coniferous gymnosperm Pinus radiata (2009), Plant Physiol., 149, 370-383.
[Shan 2008] Shan, L.L.; Li, X.; Wang, P.; Cai, C.; Zhang, B.; Sun, C.D.; Zhang, W.S.; Xu, C.J.; Ferguson, I.; Chen, K.S. Characterization of cDNAs associated with lignification and their expression profiles in loquat fruit with different lignin accumulation (2008), Planta, 227, 1243-1254.
[Kang 2009] Kang, K.; Park, M.; Park, S.; Kim, Y.S.; Lee, S.; Lee, S.G.; Back, K. Production of plant-specific tyramine derivatives by dual expression of tyramine N-hydroxycinnamoyltransferase and 4-coumarate:coenzyme A ligase in Escherichia coli (2009), Biotechnol. Lett., 31, 1469-1475.
[Rani 2009] Rani, A.; Singh, K.; Sood, P.; Kumar, S.; Ahuja, P. p-Coumarate: CoA ligase as a key gene in the yield of catechins in tea [Camellia sinensis (L.) O. Kuntze] (2009), Funct. Integr. Genomics, 9, 271-275.
[Cao 2010] Cao, S.; Hu, Z.; Zheng, Y.; Lu, B. Effect of BTH on anthocyanin content and activities of related enzymes in Strawberry after harvest (2010), J. Agric. Food Chem., 58, 5801-5805.
[Sun 2013] Sun, H.; Li, Y.; Feng, S.; Zou, W.; Guo, K.; Fan, C.; Si, S.; Peng, L. Analysis of five rice 4-coumarate:coenzyme A ligase enzyme activity and stress response for potential roles in lignin and flavonoid biosynthesis in rice (2013), Biochem. Biophys. Res. Commun., 430, 1151-1156.
[Li 2014] Li, Z.; Li, C.; Li, J.; Zhang, Y. Molecular cloning and functional characterization of two divergent 4-coumarate: coenzyme a ligases from Kudzu (Pueraria lobata) (2014), Biol. Pharm. Bull., 37, 113-122.
[Yuan 2014] Yuan, Y.; Yu, S.; Yu, J.; Zhan, Z.; Li, M.; Liu, G.; Wang, X.; Huang, L. Predicting the function of 4-coumarate:CoA Ligase (LJ4CL1) in Lonicera japonica (2014), Int. J. Mol. Sci., 15, 2386-2399.
[Gaid 2011] Gaid, M.M.; Scharnhop, H.; Ramadan, H.; Beuerle, T.; Beerhues, L. 4-Coumarate:CoA ligase family members from elicitor-treated Sorbus aucuparia cell cultures (2011), J. Plant Physiol., 168, 944-951.
[Rastogi 2013] Rastogi, S.; Kumar, R.; Chanotiya, C.S.; Shanker, K.; Gupta, M.M.; Nagegowda, D.A.; Shasany, A.K. 4-coumarate: CoA ligase partitions metabolites for eugenol biosynthesis (2013), Plant Cell Physiol., 54, 1238-1252.
[Alberstein 2012] Alberstein, M.; Eisenstein, M.; Abeliovich, H. Removing allosteric feedback inhibition of tomato 4-coumarate:CoA ligase by directed evolution (2012), Plant J., 69, 57-69.
[Chowdhury 2013] Chowdhury, M.; Choi, B.; Cho, B.; Kim, J.; Park, S.; Natarajan, S.; Lim, H.; Bae, H. Regulation of 4CL, encoding 4-coumarate: coenzyme a ligase, expression in kenaf under diverse stress conditions (2013), Plant OMICS, 6, 254-262.
[Gui 2011] Gui, J.; Shen, J.; Li, L. Functional characterization of evolutionarily divergent 4-coumarate:coenzyme a ligases in rice (2011), Plant Physiol., 157, 574-586.
[Hess 2011] Hess, V.; Vitt, S.; Müller, V. A caffeyl-coenzyme A synthetase initiates caffeate activation prior to caffeate reduction in the acetogenic bacterium Acetobacterium woodii (2011), J. Bacteriol., 193, 971-978.
[Wen 2015] Wen, S.; Wang, Y.; Luo, J.; Xia, Q.; Fan, Q.; Li, S.; Wang, Z. Cloning and tissue expression of 4-coumarate coenzyme A ligase gene in Angelica sinensis (2015), China J. Chin. Mater. Med., 40, 4824-4829 .
[Liu 2017] Liu, T.; Yao, R.; Zhao, Y.; Xu, S.; Huang, C.; Luo, J.; Kong, L. Cloning, functional characterization and site-directed mutagenesis of 4-coumarate coenzyme A ligase (4CL) involved in coumarin biosynthesis in Peucedanum praeruptorum Dunn (2017), Front. Plant Sci., 8, 4-4 .
[Kovalitskaya 2016] Kovalitskaya, Y.; Dayanova, L.; Azarova, A.; Shestibratov, K. RNA interference-mediated down-regulation of 4-coumarate coenzyme A ligase in Populus tremula alters lignification and plant growth (2016), Int. J. Environ. Sci. Educ., 11, 12259-12271 .
[Kim 2014] Kim, Y.S.; Kim, Y.B.; Kim, Y.; Lee, M.Y.; Park, S.U. Overexpression of cinnamate 4-hydroxylase and 4-coumaroyl CoA ligase prompted flavone accumulation in Scutellaria baicalensis hairy roots (2014), Nat. Prod. Commun., 9, 803-807 .
[Gao 2015] Gao, S.; Yu, H.N.; Xu, R.X.; Cheng, A.X.; Lou, H.X. Cloning and functional characterization of a 4-coumarate CoA ligase from liverwort Plagiochasma appendiculatum (2015), Phytochemistry, 111, 48-58 .
[Chen 2014] Chen, H.Y.; Babst, B.A.; Nyamdari, B.; Hu, H.; Sykes, R.; Davis, M.F.; Harding, S.A.; Tsai, C.J. Ectopic expression of a loblolly pine class II 4-coumarate CoA ligase alters soluble phenylpropanoid metabolism but not lignin biosynthesis in Populus (2014), Plant Cell Physiol., 55, 1669-1678 .
[Rao 2015] Rao, G.; Pan, X.; Xu, F.; Zhang, Y.; Cao, S.; Jiang, X.; Lu, H. Divergent and overlapping function of five 4-coumarate/coenzyme A ligases from Populus tomentosa (2015), Plant Mol. Biol. Rep., 33, 841-854 .
[Li 2015a] Li, Y.; Kim, J.I.; Pysh, L.; Chapple, C. Four isoforms of Arabidopsis 4-coumarate CoA ligase have overlapping yet distinct roles in phenylpropanoid metabolism (2015), Plant Physiol., 169, 2409-2421 .
[Lavhale 2018] Lavhale, S.G.; Kalunke, R.M.; Giri, A.P. Structural, functional and evolutionary diversity of 4-coumarate-CoA ligase in plants (2018), Planta, 248, 1063-1078.